Organism: Homo sapiens
Type: enzyme
EC: 3.1.3.48
Location: Membrane; Multi-pass membrane protein
General function: Involved in protein tyrosine/serine/threonine phosphatase activity
Specific function: Could be involved in signal transduction.
Domains: DSPc (PF00782), Ion_trans (PF00520), PTEN_C2 (PF10409)

## Reactions
Protein tyrosine phosphate + Water = protein tyrosine + Phosphate (experimental data)

## Associated metabolites
Phosphate; Water

## Gene Ontology
Biological process: signal transduction
Cellular component: integral to membrane
Component: membrane; cell part
Function: catalytic activity; hydrolase activity, acting on ester bonds; transporter activity; phosphoprotein phosphatase activity; protein tyrosine phosphatase activity; phosphatase activity; phosphoric ester hydrolase activity; ion channel activity; hydrolase activity; transmembrane transporter activity; substrate-specific transmembrane transporter activity; ion transmembrane transporter activity; protein tyrosine/serine/threonine phosphatase activity
Molecular function: protein tyrosine phosphatase activity; protein tyrosine/serine/threonine phosphatase activity; ion channel activity
Process: dephosphorylation; metabolic process; cellular metabolic process; phosphorus metabolic process; phosphate metabolic process; protein amino acid dephosphorylation; establishment of localization; transport; ion transport; transmembrane transport

## References
PMID 15489334, PMID 16959974, PMID 10830953, PMID 14659893, PMID 10598804

Protein: Putative tyrosine-protein phosphatase TPTE (gene TPTE, UniProt P56180, HMDBP08960, locus 21p11); also called CT44, Cancer/testis antigen 44, Transmembrane phosphatase with tensin homology, Tumor antigen BJ-HCC-5